MNXR114646: testosterone,reduced-ferredoxin:oxygen oxidoreductase (1alpha-hydroxylating)

Reaction: testosterone (MNXM1363892) + a reduced ferredoxin [iron-sulfur] cluster (MNXM169) + O2 (MNXM735438) = 1alpha-hydroxytestosterone (MNXM162794) + an oxidized ferredoxin [iron-sulfur] cluster (MNXM178) + H2O (WATER)
Not balanced or not checked.
EC numbers: 1.14.15.19 (C-19 steroid 1alpha-hydroxylase)

The same reaction in each source database:
- KEGG R11349 (testosterone,reduced-ferredoxin:oxygen oxidoreductase (1alpha-hydroxylating)): Testosterone + Reduced ferredoxin + Oxygen + H+ <=> 1alpha-Hydroxytestosterone + H2O + Oxidized ferredoxin
